Phospholipid metabolism in Synechococcus sp. (strain CC9902)

Class: Lipid metabolism

Member: Glycerol-3-phosphate acyltransferase, gene plsY (Syncc9902_0572), UniProt Q3AZD7, EC 2.3.1.275
  an acyl phosphate + sn-glycerol 3-phosphate = a 1-acyl-sn-glycero-3-phosphate + phosphate [RHEA:34075]
  Location: Cell inner membrane; Multi-pass membrane protein
  Function: Catalyzes the transfer of an acyl group from acyl-phosphate (acyl-PO(4)) to glycerol-3-phosphate (G3P) to form lysophosphatidic acid (LPA). This enzyme utilizes acyl-phosphate as fatty acyl donor, but not acyl-CoA or acyl-ACP.
  Evidence for the pathway: by sequence model
